Serine/threonine-protein phosphatase 2B catalytic subunit beta isoform (gene PPP3CB, UniProt P16298, HMDBP07949, locus 10q22.2); also called CAM-PRP catalytic subunit, Calmodulin-dependent calcineurin A subunit beta isoform

Organism: Homo sapiens
EC: 3.1.3.16
Location: Cytoplasmic
General function: Involved in hydrolase activity
Specific function: Calcium-dependent, calmodulin-stimulated protein phosphatase. This subunit may have a role in the calmodulin activation of calcineurin.
Domains: Metallophos (PF00149)

Reactions
A phosphoprotein + Water = a protein + Phosphate (experimental data)

Pathways
Alzheimer disease (map05010); Amphetamine addiction (map05031); Amyotrophic lateral sclerosis (map05014); Apoptosis (map04210); Axon guidance (map04360); B cell receptor signaling pathway (map04662); Calcium signaling pathway (map04020); Dopaminergic synapse (map04728); Glutamatergic synapse (map04724); Human T-cell leukemia virus 1 infection (map05166); Long-term potentiation (map04720); MAPK signaling pathway (map04010); Natural killer cell mediated cytotoxicity (map04650); Oocyte meiosis (map04114); Osteoclast differentiation (map04380); T cell receptor signaling pathway (map04660); Tuberculosis (map05152); VEGF signaling pathway (map04370); Wnt signaling pathway (map04310)

Associated metabolites
Calcium; Phosphate; Water

Gene Ontology
Biological process: social behavior; heart development; positive regulation of transcription, DNA-dependent; signal transduction; regulation of synaptic plasticity; learning; T cell differentiation; T cell homeostasis; protein dephosphorylation; protein phosphorylation; response to amphetamine; memory; positive regulation of insulin secretion involved in cellular response to glucose stimulus; axon extension; calcium ion-dependent exocytosis; negative regulation of T cell mediated cytotoxicity; T cell proliferation; muscle cell homeostasis; response to cytokine stimulus; cellular response to drug
Cellular component: plasma membrane; calcineurin complex; cytosol
Function: catalytic activity; hydrolase activity
Molecular function: calmodulin-dependent protein phosphatase activity; protein phosphatase 2B binding; calcium ion binding; calmodulin binding; drug binding

References
PMID 19413330, PMID 15164054, PMID 2556704, PMID 1848109